Organism: Homo sapiens
Category: Metabolic

Proteins
5'-nucleotidase (NT5E, P21589); Mu-type opioid receptor (OPRM1, P35372); Guanine nucleotide-binding protein G(i) subunit alpha-1 (GNAI1, P63096)

Genes in the diagram
GNB1, GNG2

Compounds and other labels in the diagram
3-Methylthiofentanyl; Guanosine triphosphate

Pathway: sweta (PW223221)